Curated chemical-gene interactions, Comparative Toxicogenomics Database (part 2 of 7)
Organism: Mus musculus

- [the compound co-treated with Cholesterol, Dietary co-treated with Dietary Sucrose co-treated with Fructose co-treated with Glucose] results in increased expression of CENPF mRNA (PMID 37567420)
- [the compound co-treated with Cholesterol, Dietary co-treated with Dietary Sucrose co-treated with Fructose co-treated with Glucose co-treated with 2,4-Dichlorophenoxyacetic Acid] results in increased expression of CES1G mRNA (PMID 37567420)
- [the compound co-treated with Cholesterol, Dietary co-treated with Dietary Sucrose co-treated with Fructose co-treated with Glucose] results in decreased expression of CES1G mRNA (PMID 37567420)
- [the compound co-treated with Cholesterol, Dietary co-treated with Dietary Sucrose co-treated with Fructose co-treated with Glucose] results in decreased expression of CES2B mRNA (PMID 37567420)
- [the compound co-treated with Cholesterol, Dietary co-treated with Dietary Sucrose co-treated with Fructose co-treated with Glucose co-treated with Herbicides] results in increased expression of CES2H mRNA (PMID 37567420)
- [the compound co-treated with Cholesterol, Dietary co-treated with Dietary Sucrose co-treated with Fructose co-treated with Glucose co-treated with Herbicides] results in decreased expression of CFAP74 mRNA (PMID 37567420)
- [the compound co-treated with Cholesterol, Dietary co-treated with Dietary Sucrose co-treated with Fructose co-treated with Glucose co-treated with Herbicides] results in increased expression of CFAP97D1 mRNA (PMID 37567420)
- [the compound co-treated with Cholesterol, Dietary co-treated with Dietary Sucrose co-treated with Fructose co-treated with Glucose] results in decreased expression of CFD mRNA (PMID 37567420)
- [the compound co-treated with Cholesterol, Dietary co-treated with Dietary Sucrose co-treated with Fructose co-treated with Glucose] results in decreased expression of CHGB mRNA (PMID 37567420)
- [the compound co-treated with Cholesterol, Dietary co-treated with Dietary Sucrose co-treated with Fructose co-treated with Glucose co-treated with Herbicides] results in decreased expression of CHRDL2 mRNA (PMID 37567420)
- [the compound co-treated with Cholesterol, Dietary co-treated with Dietary Sucrose co-treated with Fructose co-treated with Glucose] results in increased expression of CHRDL2 mRNA (PMID 37567420)
- [the compound co-treated with Cholesterol, Dietary co-treated with Dietary Sucrose co-treated with Fructose co-treated with Glucose] results in decreased expression of CHRNA2 mRNA (PMID 37567420)
- [the compound co-treated with Cholesterol, Dietary co-treated with Dietary Sucrose co-treated with Fructose co-treated with Glucose co-treated with 2,4-Dichlorophenoxyacetic Acid] results in decreased expression of CIMAP1C mRNA (PMID 37567420)
- [the compound co-treated with Cholesterol, Dietary co-treated with Dietary Sucrose co-treated with Fructose co-treated with Glucose co-treated with Glyphosate] results in increased expression of CKAP2 mRNA (PMID 37567420)
- [the compound co-treated with Cholesterol, Dietary co-treated with Dietary Sucrose co-treated with Fructose co-treated with Glucose] results in increased expression of CLCA3A2 mRNA (PMID 37567420)
- [the compound co-treated with Cholesterol, Dietary co-treated with Dietary Sucrose co-treated with Fructose co-treated with Glucose co-treated with Glyphosate] results in decreased expression of CLEC2E mRNA (PMID 37567420)
- [the compound co-treated with Cholesterol, Dietary co-treated with Dietary Sucrose co-treated with Fructose co-treated with Glucose] results in decreased expression of CLEC2H mRNA (PMID 37567420)
- [the compound co-treated with Cholesterol, Dietary co-treated with Dietary Sucrose co-treated with Fructose co-treated with Glucose] results in increased expression of CLEC4E mRNA (PMID 37567420)
- [the compound co-treated with Cholesterol, Dietary co-treated with Dietary Sucrose co-treated with Fructose co-treated with Glucose co-treated with Glyphosate] results in increased expression of CLEC4N mRNA (PMID 37567420)
- [the compound co-treated with Cholesterol, Dietary co-treated with Dietary Sucrose co-treated with Fructose co-treated with Glucose] results in decreased expression of CLHC1 mRNA (PMID 37567420)
- [the compound co-treated with Cholesterol, Dietary co-treated with Dietary Sucrose co-treated with Fructose co-treated with Glucose] results in increased expression of CLIC6 mRNA (PMID 37567420)
- [the compound co-treated with Cholesterol, Dietary co-treated with Dietary Sucrose co-treated with Fructose co-treated with Glucose co-treated with Glyphosate] results in increased expression of CLSPN mRNA (PMID 37567420)
- [the compound co-treated with Cholesterol, Dietary co-treated with Dietary Sucrose co-treated with Fructose co-treated with Glucose] results in increased expression of CLSTN3 mRNA (PMID 37567420)
- [the compound co-treated with Cholesterol, Dietary co-treated with Dietary Sucrose co-treated with Fructose co-treated with Glucose] results in increased expression of CMA1 mRNA (PMID 37567420)
- [the compound co-treated with Cholesterol, Dietary co-treated with Dietary Sucrose co-treated with Fructose co-treated with Glucose] results in decreased expression of CNTN4 mRNA (PMID 37567420)
- [the compound co-treated with Cholesterol, Dietary co-treated with Dietary Sucrose co-treated with Fructose co-treated with Glucose co-treated with 2,4-Dichlorophenoxyacetic Acid] results in increased expression of CNTNAP2 mRNA (PMID 37567420)
- [the compound co-treated with Cholesterol, Dietary co-treated with Dietary Sucrose co-treated with Fructose co-treated with Glucose co-treated with Herbicides] results in increased expression of CNTNAP5A mRNA (PMID 37567420)
- [the compound co-treated with Cholesterol, Dietary co-treated with Dietary Sucrose co-treated with Fructose co-treated with Glucose] results in decreased expression of COL19A1 mRNA (PMID 37567420)
- [the compound co-treated with Cholesterol, Dietary co-treated with Dietary Sucrose co-treated with Fructose co-treated with Glucose] results in increased expression of COL27A1 mRNA (PMID 37567420)
- [the compound co-treated with Cholesterol, Dietary co-treated with Dietary Sucrose co-treated with Fructose co-treated with Glucose] results in decreased expression of COL5A2 mRNA (PMID 37567420)
- [the compound co-treated with Cholesterol, Dietary co-treated with Dietary Sucrose co-treated with Fructose co-treated with Glucose] results in decreased expression of COL6A4 mRNA (PMID 37567420)
- [the compound co-treated with Cholesterol, Dietary co-treated with Dietary Sucrose co-treated with Fructose co-treated with Glucose co-treated with 2,4-Dichlorophenoxyacetic Acid] results in increased expression of COL6A5 mRNA (PMID 37567420)
- [the compound co-treated with Cholesterol, Dietary co-treated with Dietary Sucrose co-treated with Fructose co-treated with Glucose] results in decreased expression of COL6A5 mRNA (PMID 37567420)
- [the compound co-treated with Cholesterol, Dietary co-treated with Dietary Sucrose co-treated with Fructose co-treated with Glucose co-treated with 2,4-Dichlorophenoxyacetic Acid] results in increased expression of COL6A6 mRNA (PMID 37567420)
- [the compound co-treated with Cholesterol, Dietary co-treated with Dietary Sucrose co-treated with Fructose co-treated with Glucose] results in decreased expression of COL6A6 mRNA (PMID 37567420)
- [the compound co-treated with Cholesterol, Dietary co-treated with Dietary Sucrose co-treated with Fructose co-treated with Glucose co-treated with Glyphosate] results in increased expression of COL8A2 mRNA (PMID 37567420)
- [the compound co-treated with Cholesterol, Dietary co-treated with Dietary Sucrose co-treated with Fructose co-treated with Glucose co-treated with Glyphosate] results in decreased expression of COX6A2 mRNA (PMID 37567420)
- [the compound co-treated with Cholesterol, Dietary co-treated with Dietary Sucrose co-treated with Fructose co-treated with Glucose co-treated with Herbicides] results in decreased expression of COX6C2 mRNA (PMID 37567420)
- [the compound co-treated with Cholesterol, Dietary co-treated with Dietary Sucrose co-treated with Fructose co-treated with Glucose] results in decreased expression of CPE mRNA (PMID 37567420)
- Atrazine promotes the reaction [[the compound co-treated with Cholesterol co-treated with Sucrose] results in increased expression of CPT1A mRNA] (PMID 24440342)
- cypermethrin promotes the reaction [[the compound co-treated with Cholesterol co-treated with Sucrose] results in increased expression of CPT1A mRNA] (PMID 24440342)
- Ethinyl Estradiol promotes the reaction [[the compound co-treated with Cholesterol co-treated with Sucrose] results in increased expression of CPT1A mRNA] (PMID 24440342)
- [the compound co-treated with Cholesterol co-treated with Sucrose] results in increased expression of CPT1A mRNA (PMID 24440342)
- [Ethanol co-treated with High Fructose Corn Syrup co-treated with the compound] results in decreased expression of CREB1 protein (PMID 37054933)
- m-trifluoromethyl-diphenyl diselenide inhibits the reaction [[Ethanol co-treated with High Fructose Corn Syrup co-treated with the compound] results in decreased expression of CREB1 protein] (PMID 37054933)
- [the compound co-treated with Cholesterol, Dietary co-treated with Dietary Sucrose co-treated with Fructose co-treated with Glucose co-treated with 2,4-Dichlorophenoxyacetic Acid] results in increased expression of CREB3L3 mRNA (PMID 37567420)
- [the compound co-treated with Cholesterol, Dietary co-treated with Dietary Sucrose co-treated with Fructose co-treated with Glucose] results in increased expression of CRTAC1 mRNA (PMID 37567420)
- [the compound co-treated with Cholesterol, Dietary co-treated with Dietary Sucrose co-treated with Fructose co-treated with Glucose co-treated with Herbicides] results in decreased expression of CRYAA mRNA (PMID 37567420)
- [the compound co-treated with Cholesterol, Dietary co-treated with Dietary Sucrose co-treated with Fructose co-treated with Glucose] results in decreased expression of CRYAA mRNA (PMID 37567420)
- [the compound co-treated with Cholesterol, Dietary co-treated with Dietary Sucrose co-treated with Fructose co-treated with Glucose] results in increased expression of CRYBG2 mRNA (PMID 37567420)
- [the compound co-treated with Cholesterol co-treated with Sucrose] results in increased expression of CS mRNA (PMID 24440342)
- [the compound co-treated with Ethanol co-treated with High Fructose Corn Syrup] results in decreased activity of CS protein (PMID 37023972)
- m-trifluoromethyl-diphenyl diselenide inhibits the reaction [[the compound co-treated with Ethanol co-treated with High Fructose Corn Syrup] results in decreased activity of CS protein] (PMID 37023972)
- [the compound co-treated with Cholesterol, Dietary co-treated with Dietary Sucrose co-treated with Fructose co-treated with Glucose co-treated with 2,4-Dichlorophenoxyacetic Acid] results in decreased expression of CST6 mRNA (PMID 37567420)
- [the compound co-treated with Cholesterol, Dietary co-treated with Dietary Sucrose co-treated with Fructose co-treated with Glucose] results in decreased expression of CTSW mRNA (PMID 37567420)
- [the compound co-treated with Cholesterol, Dietary co-treated with Dietary Sucrose co-treated with Fructose co-treated with Glucose] results in increased expression of CXCL1 mRNA (PMID 37567420)
- [the compound co-treated with Cholesterol, Dietary co-treated with Dietary Sucrose co-treated with Fructose co-treated with Glucose co-treated with Glyphosate] results in increased expression of CXCL10 mRNA (PMID 37567420)
- [the compound co-treated with Cholesterol, Dietary co-treated with Dietary Sucrose co-treated with Fructose co-treated with Glucose co-treated with Glyphosate] results in increased expression of CXCL9 mRNA (PMID 37567420)
- [the compound co-treated with Cholesterol, Dietary co-treated with Dietary Sucrose co-treated with Fructose co-treated with Glucose] results in decreased expression of CYM mRNA (PMID 37567420)
- [the compound co-treated with Cholesterol, Dietary co-treated with Dietary Sucrose co-treated with Fructose co-treated with Glucose co-treated with 2,4-Dichlorophenoxyacetic Acid] results in increased expression of CYP26B1 mRNA (PMID 37567420)
- [the compound co-treated with Cholesterol, Dietary co-treated with Dietary Sucrose co-treated with Fructose co-treated with Glucose] results in increased expression of CYP27B1 mRNA (PMID 37567420)
- [the compound co-treated with Cholesterol, Dietary co-treated with Dietary Sucrose co-treated with Fructose co-treated with Glucose] results in decreased expression of CYP2A5 mRNA (PMID 37567420)
- [the compound co-treated with Cholesterol, Dietary co-treated with Dietary Sucrose co-treated with Fructose co-treated with Glucose] results in decreased expression of CYP2B10 mRNA (PMID 37567420)
- [the compound co-treated with Cholesterol, Dietary co-treated with Dietary Sucrose co-treated with Fructose co-treated with Glucose] results in increased expression of CYP2C38 mRNA (PMID 37567420)
- [the compound co-treated with Cholesterol, Dietary co-treated with Dietary Sucrose co-treated with Fructose co-treated with Glucose co-treated with Herbicides] results in decreased expression of CYP2C69 mRNA (PMID 37567420)
- [the compound co-treated with Cholesterol, Dietary co-treated with Dietary Sucrose co-treated with Fructose co-treated with Glucose co-treated with 2,4-Dichlorophenoxyacetic Acid] results in decreased expression of CYP2D10 mRNA (PMID 37567420)
- [the compound co-treated with Cholesterol, Dietary co-treated with Dietary Sucrose co-treated with Fructose co-treated with Glucose co-treated with Herbicides] results in increased expression of CYP2D34 mRNA (PMID 37567420)
- [the compound co-treated with Cholesterol, Dietary co-treated with Dietary Sucrose co-treated with Fructose co-treated with Glucose] results in increased expression of CYP2D37-PS mRNA (PMID 37567420)
- [the compound co-treated with Cholesterol, Dietary co-treated with Dietary Sucrose co-treated with Fructose co-treated with Glucose co-treated with 2,4-Dichlorophenoxyacetic Acid] results in decreased expression of CYP2J15-PS mRNA (PMID 37567420)
- [the compound co-treated with Cholesterol, Dietary co-treated with Dietary Sucrose co-treated with Fructose co-treated with Glucose] results in increased expression of CYP3A13 mRNA (PMID 37567420)
- [the compound co-treated with Cholesterol, Dietary co-treated with Dietary Sucrose co-treated with Fructose co-treated with Glucose co-treated with Herbicides] results in increased expression of CYP4A12A mRNA (PMID 37567420)
- [the compound co-treated with Cholesterol, Dietary co-treated with Dietary Sucrose co-treated with Fructose co-treated with Glucose co-treated with 2,4-Dichlorophenoxyacetic Acid] results in increased expression of CYP4A14 mRNA (PMID 37567420)
- [the compound co-treated with Cholesterol, Dietary co-treated with Dietary Sucrose co-treated with Fructose co-treated with Glucose co-treated with Herbicides] results in increased expression of CYP7B1 mRNA (PMID 37567420)
- [the compound co-treated with Cholesterol, Dietary co-treated with Dietary Sucrose co-treated with Fructose co-treated with Glucose] results in decreased expression of CYP7B1 mRNA (PMID 37567420)
- [the compound co-treated with Cholesterol, Dietary co-treated with Dietary Sucrose co-treated with Fructose co-treated with Glucose co-treated with Herbicides] results in decreased expression of CYSRT1 mRNA (PMID 37567420)
- [the compound co-treated with Cholesterol, Dietary co-treated with Dietary Sucrose co-treated with Fructose co-treated with Glucose co-treated with 2,4-Dichlorophenoxyacetic Acid] results in decreased expression of D5ERTD605E mRNA (PMID 37567420)
- [the compound co-treated with Cholesterol, Dietary co-treated with Dietary Sucrose co-treated with Fructose co-treated with Glucose co-treated with Herbicides] results in decreased expression of DALIR mRNA (PMID 37567420)
- [the compound co-treated with Cholesterol, Dietary co-treated with Dietary Sucrose co-treated with Fructose co-treated with Glucose co-treated with 2,4-Dichlorophenoxyacetic Acid] results in decreased expression of DBP mRNA (PMID 37567420)
- [the compound co-treated with Cholesterol, Dietary co-treated with Dietary Sucrose co-treated with Fructose co-treated with Glucose] results in increased expression of DBP mRNA (PMID 37567420)
- [the compound co-treated with Cholesterol, Dietary co-treated with Dietary Sucrose co-treated with Fructose co-treated with Glucose] results in increased expression of DCLK1 mRNA (PMID 37567420)
- [the compound co-treated with Cholesterol, Dietary co-treated with Dietary Sucrose co-treated with Fructose co-treated with Glucose] results in decreased expression of DDIAS mRNA (PMID 37567420)
- [the compound co-treated with Cholesterol, Dietary co-treated with Dietary Sucrose co-treated with Fructose co-treated with Glucose co-treated with Glyphosate] results in increased expression of DEFB19 mRNA (PMID 37567420)
- [the compound co-treated with Cholesterol, Dietary co-treated with Dietary Sucrose co-treated with Fructose co-treated with Glucose co-treated with Herbicides] results in increased expression of DEPP1 mRNA (PMID 37567420)
- [the compound co-treated with Cholesterol, Dietary co-treated with Dietary Sucrose co-treated with Fructose co-treated with Glucose] results in increased expression of DERL3 mRNA (PMID 37567420)
- [the compound co-treated with Cholesterol, Dietary co-treated with Dietary Sucrose co-treated with Fructose co-treated with Glucose co-treated with Herbicides] results in decreased expression of DEUP1 mRNA (PMID 37567420)
- [the compound co-treated with Cholesterol, Dietary co-treated with Dietary Sucrose co-treated with Fructose co-treated with Glucose] results in increased expression of DEUP1 mRNA (PMID 37567420)
- [the compound co-treated with Cholesterol co-treated with Sucrose co-treated with cypermethrin] results in increased expression of DGAT1 mRNA (PMID 24440342)
- [the compound co-treated with Cholesterol co-treated with Sucrose co-treated with Ethinyl Estradiol] results in increased expression of DGAT1 mRNA (PMID 24440342)
- Atrazine promotes the reaction [[the compound co-treated with Cholesterol co-treated with Sucrose] results in increased expression of DGAT2 mRNA] (PMID 24440342)
- Ethinyl Estradiol promotes the reaction [[the compound co-treated with Cholesterol co-treated with Sucrose] results in increased expression of DGAT2 mRNA] (PMID 24440342)
- [the compound co-treated with Cholesterol co-treated with Sucrose] results in increased expression of DGAT2 mRNA (PMID 24440342)
- [the compound co-treated with Cholesterol, Dietary co-treated with Dietary Sucrose co-treated with Fructose co-treated with Glucose] results in increased expression of DHRS9 mRNA (PMID 37567420)
- [the compound co-treated with Cholesterol, Dietary co-treated with Dietary Sucrose co-treated with Fructose co-treated with Glucose co-treated with Glyphosate] results in increased expression of DHX58 mRNA (PMID 37567420)
- [the compound co-treated with Cholesterol, Dietary co-treated with Dietary Sucrose co-treated with Fructose co-treated with Glucose] results in increased expression of DIAPH3 mRNA (PMID 37567420)
- [the compound co-treated with Cholesterol, Dietary co-treated with Dietary Sucrose co-treated with Fructose co-treated with Glucose co-treated with Glyphosate] results in decreased expression of DIRAS2 mRNA (PMID 37567420)
- [the compound co-treated with Cholesterol, Dietary co-treated with Dietary Sucrose co-treated with Fructose co-treated with Glucose co-treated with Herbicides] results in increased expression of DISC1 mRNA (PMID 37567420)
- [the compound co-treated with Cholesterol, Dietary co-treated with Dietary Sucrose co-treated with Fructose co-treated with Glucose] results in decreased expression of DISC1 mRNA (PMID 37567420)
- [Ethanol co-treated with High Fructose Corn Syrup co-treated with the compound] results in decreased expression of DLG4 protein (PMID 37054933)
- m-trifluoromethyl-diphenyl diselenide inhibits the reaction [[Ethanol co-treated with High Fructose Corn Syrup co-treated with the compound] results in decreased expression of DLG4 protein] (PMID 37054933)
- [the compound co-treated with Cholesterol, Dietary co-treated with Dietary Sucrose co-treated with Fructose co-treated with Glucose co-treated with Herbicides] results in increased expression of DLK1 mRNA (PMID 37567420)
- [the compound co-treated with Cholesterol, Dietary co-treated with Dietary Sucrose co-treated with Fructose co-treated with Glucose co-treated with Glyphosate] results in increased expression of DNASE1L3 mRNA (PMID 37567420)
- [the compound co-treated with Cholesterol, Dietary co-treated with Dietary Sucrose co-treated with Fructose co-treated with Glucose co-treated with 2,4-Dichlorophenoxyacetic Acid] results in decreased expression of DOK7 mRNA (PMID 37567420)
- [the compound co-treated with Cholesterol, Dietary co-treated with Dietary Sucrose co-treated with Fructose co-treated with Glucose co-treated with Glyphosate] results in decreased expression of DPP6 mRNA (PMID 37567420)
- [the compound co-treated with Cholesterol, Dietary co-treated with Dietary Sucrose co-treated with Fructose co-treated with Glucose] results in decreased expression of DSCAML1 mRNA (PMID 37567420)
- [the compound co-treated with Cholesterol, Dietary co-treated with Dietary Sucrose co-treated with Fructose co-treated with Glucose co-treated with 2,4-Dichlorophenoxyacetic Acid] results in increased expression of DUSP5 mRNA (PMID 37567420)
- [the compound co-treated with Cholesterol, Dietary co-treated with Dietary Sucrose co-treated with Fructose co-treated with Glucose] results in increased expression of EDARADD mRNA (PMID 37567420)
- [the compound co-treated with Cholesterol, Dietary co-treated with Dietary Sucrose co-treated with Fructose co-treated with Glucose co-treated with Glyphosate] results in decreased expression of EFHC1 mRNA (PMID 37567420)
- [the compound co-treated with Cholesterol, Dietary co-treated with Dietary Sucrose co-treated with Fructose co-treated with Glucose co-treated with Herbicides] results in increased expression of EGR1 mRNA (PMID 37567420)
- [the compound co-treated with Cholesterol, Dietary co-treated with Dietary Sucrose co-treated with Fructose co-treated with Glucose] results in increased expression of EGR2 mRNA (PMID 37567420)
- [the compound co-treated with Cholesterol, Dietary co-treated with Dietary Sucrose co-treated with Fructose co-treated with Glucose] results in decreased expression of EHHADH mRNA (PMID 37567420)
- [the compound co-treated with Cholesterol, Dietary co-treated with Dietary Sucrose co-treated with Fructose co-treated with Glucose co-treated with Herbicides] results in decreased expression of EMC1 mRNA (PMID 37567420)
- [the compound co-treated with Cholesterol, Dietary co-treated with Dietary Sucrose co-treated with Fructose co-treated with Glucose] results in decreased expression of ENKUR mRNA (PMID 37567420)
- [the compound co-treated with Cholesterol, Dietary co-treated with Dietary Sucrose co-treated with Fructose co-treated with Glucose] results in decreased expression of ENTPD4 mRNA (PMID 37567420)
- [the compound co-treated with Cholesterol, Dietary co-treated with Dietary Sucrose co-treated with Fructose co-treated with Glucose] results in decreased expression of EPB42 mRNA (PMID 37567420)
- [the compound co-treated with Cholesterol, Dietary co-treated with Dietary Sucrose co-treated with Fructose co-treated with Glucose] results in decreased expression of EPOP mRNA (PMID 37567420)
- [the compound co-treated with Cholesterol, Dietary co-treated with Dietary Sucrose co-treated with Fructose co-treated with Glucose] results in increased expression of EPPK1 mRNA (PMID 37567420)
- [the compound co-treated with Cholesterol, Dietary co-treated with Dietary Sucrose co-treated with Fructose co-treated with Glucose co-treated with Glyphosate] results in increased expression of EPSTI1 mRNA (PMID 37567420)
- [the compound co-treated with Cholesterol, Dietary co-treated with Dietary Sucrose co-treated with Fructose co-treated with Glucose] results in decreased expression of ERN2 mRNA (PMID 37567420)
- [the compound co-treated with Cholesterol, Dietary co-treated with Dietary Sucrose co-treated with Fructose co-treated with Glucose co-treated with Glyphosate] results in increased expression of F13A1 mRNA (PMID 37567420)
- [the compound co-treated with Cholesterol, Dietary co-treated with Dietary Sucrose co-treated with Fructose co-treated with Glucose] results in increased expression of F7 mRNA (PMID 37567420)
- [the compound co-treated with Cholesterol, Dietary co-treated with Dietary Sucrose co-treated with Fructose co-treated with Glucose co-treated with Glyphosate] results in increased expression of FAM136B-PS mRNA (PMID 37567420)
- [the compound co-treated with Cholesterol, Dietary co-treated with Dietary Sucrose co-treated with Fructose co-treated with Glucose] results in decreased expression of FAM136B-PS mRNA (PMID 37567420)
- [the compound co-treated with Cholesterol, Dietary co-treated with Dietary Sucrose co-treated with Fructose co-treated with Glucose co-treated with 2,4-Dichlorophenoxyacetic Acid] results in increased expression of FAM163A mRNA (PMID 37567420)
- [the compound co-treated with Cholesterol, Dietary co-treated with Dietary Sucrose co-treated with Fructose co-treated with Glucose] results in increased expression of FAM163B mRNA (PMID 37567420)
- [the compound co-treated with Cholesterol, Dietary co-treated with Dietary Sucrose co-treated with Fructose co-treated with Glucose] results in increased expression of FAM167A mRNA (PMID 37567420)
- [the compound co-treated with Cholesterol, Dietary co-treated with Dietary Sucrose co-treated with Fructose co-treated with Glucose co-treated with Herbicides] results in increased expression of FAM178B mRNA (PMID 37567420)
- [the compound co-treated with Cholesterol, Dietary co-treated with Dietary Sucrose co-treated with Fructose co-treated with Glucose co-treated with Glyphosate] results in increased expression of FASL mRNA (PMID 37567420)
- [the compound co-treated with Cholesterol, Dietary co-treated with Dietary Sucrose co-treated with Fructose co-treated with Glucose co-treated with Glyphosate] results in decreased expression of FAT3 mRNA (PMID 37567420)
- [the compound co-treated with Cholesterol, Dietary co-treated with Dietary Sucrose co-treated with Fructose co-treated with Glucose] results in increased expression of FAT3 mRNA (PMID 37567420)
- [the compound co-treated with Cholesterol, Dietary co-treated with Dietary Sucrose co-treated with Fructose co-treated with Glucose] results in increased expression of FAXC mRNA (PMID 37567420)
- [the compound co-treated with Cholesterol, Dietary co-treated with Dietary Sucrose co-treated with Fructose co-treated with Glucose] results in decreased expression of FBXO47 mRNA (PMID 37567420)
- [the compound co-treated with Cholesterol, Dietary co-treated with Dietary Sucrose co-treated with Fructose co-treated with Glucose co-treated with 2,4-Dichlorophenoxyacetic Acid] results in increased expression of FBXO48 mRNA (PMID 37567420)
- [the compound co-treated with Cholesterol, Dietary co-treated with Dietary Sucrose co-treated with Fructose co-treated with Glucose] results in decreased expression of FBXO48 mRNA (PMID 37567420)
- [the compound co-treated with Cholesterol, Dietary co-treated with Dietary Sucrose co-treated with Fructose co-treated with Glucose co-treated with Glyphosate] results in increased expression of FCGR4 mRNA (PMID 37567420)
- [the compound co-treated with Cholesterol, Dietary co-treated with Dietary Sucrose co-treated with Fructose co-treated with Glucose] results in decreased expression of FCRLB mRNA (PMID 37567420)
- [the compound co-treated with Cholesterol, Dietary co-treated with Dietary Sucrose co-treated with Fructose co-treated with Glucose co-treated with Herbicides] results in decreased expression of FEN1 mRNA (PMID 37567420)
- [the compound co-treated with Cholesterol, Dietary co-treated with Dietary Sucrose co-treated with Fructose co-treated with Glucose co-treated with 2,4-Dichlorophenoxyacetic Acid] results in decreased expression of FENDRR mRNA (PMID 37567420)

Compound: lard (MeSH C029310)
